An overview of our analytical strategy
Integration of untargeted metabolomics with transcriptomics reveals active metabolic pathways. Kyuil Cho, et al. Metabolomics. 2015;11(3):503-517. PMC4334135, F1

An overview of our analytical strategy. Specific changes in bacterial growth conditions and genetic knockout yield high resolution LC–MS data from which active pathways are detected by computational analysis and experimental validation, employing metabolite profiling, nominating altered metabolites, modeling molecular formulas, evaluating pathway activities and validating detected active pathways with qRT-PCR and RNAseq. Black, blue and red arrows indicate chronology of events in the workflow
